SynGO synapse annotation of C9orf72
Organism: Homo sapiens
Type: Gene Ontology causal activity model
Rationale: Figure 1: antibody characterization Figure 2e,f,g: biochemical fractionation of mouse brain shows that both C9orf72 antibodies are enriched in synaptosomal fractions, and released into the LS2 fraction containing the soluble cytoplasmic content of synaptosomes. Not detected in PSD fraction, suggesting presynaptic localization. Figure 4a: "C9orf72 positive puncta (green) are seen in the axons of 30 day old human iPSC derived motor neurons which consistently co-localize with SMCR8 (red, upper panel) and partially co-localize with LAMP2 as lysosomal marker (red, middle panel) or with the synaptic vesicle marker synaptophysin (red, lower panel). Nuclei are stained with DAPI (blue) in the merged images. C9orf72 labeled with 12E7 antibody in the upper panel and with 1C1 in the middle and lower panel." Figure 4b: Percentage of C9orf72 positive puncta co-localizing with SMCR8 was ~90%, LAMP2 ~41% (lysosomal marker) or synaptophysin ~11% (presynaptic marker). As for the co-staining with SMCR8, authors noted; "Several recent studies have demonstrated that C9orf72 interacts with the SMCR8 protein and regulates the endo-lysosomal and autophagy pathways [1, 21, 45, 48, 51, 54, 57]." Figure 5: C9orf72 complex interacts with members of the RAB3 protein family. Double-label immunofluorescence of 30 day old human iPSC-derived motor neurons showed co-localization of C9orf72 with RAB39B (~22%) or RAB3 (~8%) in a subset of C9orf72-positive puncta.. Experimental description: Figure 4: "C9orf72 positive puncta (green) are seen in the axons of 30 day old human iPSC derived motor neurons" 2 antibodies were generated, and validated, in this study

Annotated activities:
1. activity of C9orf72 [PMID 30075745]
   occurs in: presynaptic cytosol [PMID 30075745]

Gene products: C9orf72